Relations of Homo sapiens KLF8 in PhosphoSitePlus, through Pathway Commons

KLF8 has its phosphorylation controlled by MAPK1 [PMID 27293988, 30972179].